Organism: Homo sapiens
Source: UniProt family, family

Members (4):
- LRRTM1, LRRTM2, LRRTM3, LRRTM4

Category: LRRTM